CD99 (CD99 molecule)
Signalling relations curated in SPIKE. Organism: Homo sapiens.

- Interacts with: UBQLN4 (IP) [PMID 16713569]; UBQLN1 (IP) [PMID 16189514, 16713569]